Compound: Avadharidine
KEGG compound C08661
Also called: Aconitane-7,8-diol, 4-(((2-((4-amino-1,4-dioxobutyl)amino)benzoyl)oxy)methyl)-20-ethyl-1,6,14,16-tetramethoxy-, (1alpha,6beta,14alpha,16beta)-

Properties:
Formula: C36H51N3O10
Exact mass: 685.3574
Mol weight: 685.80

Classification:
Phytochemical compounds > Alkaloids > Alkaloids derived by amination reactions > Terpenoid alkaloids

Cross-references:
CAS: 509-16-0
PubChem: 10854
ChEBI: 2934
KNApSAcK: C00001617
J-GLOBAL: J39.312F
